# Bamb_2736 regulon

Organism: Burkholderia cepacia AMMD
Source: RegPrecise 3
Regulator type: Transcription factor
Regulation mode: repressor
Size: 5 genes in 2 operons
Method: comparative genomics reconstruction; positions are relative to the first gene's start codon

Regulated operons:
Operon SSF51658-COG4130-Bamb_2739-iolG
  Site: ATTGGCGATTTTTCGTCAAC at -92 (score 6.3)
  SSF51658 (Bamb_2737): Xylose isomerase-like, TIM barrel domain
  COG4130 (Bamb_2738): Putative inosose isomerase
  Bamb_2739: Hypothetical protein
  iolG (Bamb_2740): Predicted myo-inositol 2-dehydrogenase
Operon Bamb_2736
  Site: GTTGACGAAATTTCGCCATC at -51 (score 6.6)
  Bamb_2736: Predicted sugar utilization transcriptional regulator, LacI family

Biological process: Sugar utilization
Regulator family: LacI
Regulator locus tag: Bamb_2736
Regulog: Bamb_2736 - Burkholderia
